Category: Sensory transduction
Organism: Homo sapiens
Source: UniProt keyword, keyword

Members (614):
1. ABCA4, ABCC6, ADCY3, ADGRV1, AIPL1, ARL6, ARR3, BBS1, BBS10, BBS2, BBS4, BBS5, BBS7, BBS9, BEST1, BFSP2, CABP1, CABP2, CACNA1F, CALHM1, CALHM3, CDH23, CDH3, CFAP69, CHM, CLDN19, CLIC5, CLRN1, CNGA1, CNGA2, CNGA3, CNGA4, CNGB1, CNGB3, CNNM4, CPLX3, CPLX4, CRB2, CRX, CRY1, CRY2, CRYAA, CRYBB2, CRYGD, CYP4V2, DLL4, DTNBP1, EYS, FAM161A, GFY
2. GNAT1, GNAT2, GPR179, GRK1, GRK7, GRM6, GRM7, GRM8, GUCA1A, GUCA1B, GUCY2D, GUCY2F, HMCN1, HMCN2, HPS1, IRX5, KERA, LCN1, LCTL, LRAT, LRIT1, LRIT3, MIP, MKKS, MYO3A, MYO3B, NDP, NR2E3, NRL, NYX, OBP2A, OBP2B, OMP, OPA1, OPA3, OPN1LW, OPN1MW, OPN1MW2, OPN1MW3, OPN1SW, OPN3, OPN4, OPN5, OR10A2, OR10A3, OR10A4, OR10A5, OR10A6, OR10A7, OR10AC1
3. OR10AD1, OR10AG1, OR10C1, OR10D3, OR10D4P, OR10G2, OR10G3, OR10G4, OR10G6, OR10G7, OR10G8, OR10G9, OR10H1, OR10H2, OR10H3, OR10H4, OR10H5, OR10J1, OR10J3, OR10J4, OR10J5, OR10J6P, OR10K1, OR10K2, OR10P1, OR10Q1, OR10R2, OR10S1, OR10T2, OR10V1, OR10W1, OR10X1, OR10Z1, OR11A1, OR11G2, OR11H1, OR11H12, OR11H2, OR11H4, OR11H6, OR11H7, OR11L1, OR12D1, OR12D2, OR12D3, OR13A1, OR13C2, OR13C3, OR13C4, OR13C5
4. OR13C6P, OR13C7, OR13C8, OR13C9, OR13D1, OR13F1, OR13G1, OR13H1, OR13J1, OR14A16, OR14A2, OR14C36, OR14I1, OR14J1, OR14K1, OR14L1, OR1A1, OR1A2, OR1B1, OR1C1, OR1D2, OR1D4, OR1D5, OR1E1, OR1E2, OR1E3, OR1F1, OR1F12P, OR1F2P, OR1G1, OR1I1, OR1J1, OR1J2, OR1J4, OR1K1, OR1L1, OR1L3, OR1L4, OR1L6, OR1L8, OR1M1, OR1N1, OR1N2, OR1P1, OR1Q1, OR1S1, OR1S2, OR2A1, OR2A12, OR2A14
5. OR2A2, OR2A25, OR2A4, OR2A5, OR2A7, OR2AE1, OR2AG1, OR2AG2, OR2AJ1, OR2AK2, OR2AP1, OR2AT4, OR2B11, OR2B2, OR2B3, OR2B6, OR2B8, OR2C1, OR2C3, OR2D2, OR2D3, OR2F1, OR2F2, OR2G2, OR2G3, OR2G6, OR2H1, OR2H2, OR2I1, OR2J1, OR2J2, OR2J3, OR2K2, OR2L13, OR2L2, OR2L3, OR2L5, OR2L8, OR2M2, OR2M3, OR2M4, OR2M5, OR2M7, OR2S2, OR2T1, OR2T10, OR2T11, OR2T12, OR2T2, OR2T27
6. OR2T29, OR2T3, OR2T33, OR2T34, OR2T35, OR2T4, OR2T5, OR2T6, OR2T7, OR2T8, OR2V1, OR2V2, OR2W1, OR2W3, OR2W5P, OR2W6P, OR2Y1, OR2Z1, OR3A1, OR3A2, OR3A3, OR3A4P, OR4A15, OR4A16, OR4A47, OR4A4P, OR4A5, OR4A8, OR4B1, OR4C11, OR4C12, OR4C13, OR4C15, OR4C16, OR4C3, OR4C45, OR4C46, OR4C5, OR4C6, OR4D1, OR4D10, OR4D11, OR4D2, OR4D5, OR4D6, OR4D9, OR4E1, OR4E2, OR4F15, OR4F17
7. OR4F21, OR4F3, OR4F4, OR4F5, OR4F6, OR4K1, OR4K13, OR4K14, OR4K15, OR4K17, OR4K2, OR4K3, OR4K5, OR4L1, OR4M1, OR4M2, OR4N2, OR4N4, OR4N4C, OR4N5, OR4P4, OR4Q2, OR4Q3, OR4S1, OR4S2, OR4X1, OR4X2, OR51A2, OR51A4, OR51A7, OR51B2, OR51B4, OR51B5, OR51B6, OR51C1, OR51D1, OR51E1, OR51E2, OR51F1, OR51F2, OR51G1, OR51G2, OR51H1, OR51I1, OR51I2, OR51J1, OR51L1, OR51M1, OR51Q1, OR51S1
8. OR51T1, OR51V1, OR52A1, OR52A4P, OR52A5, OR52B2, OR52B4, OR52B6, OR52D1, OR52E1, OR52E2, OR52E4, OR52E5, OR52E6, OR52E8, OR52H1, OR52I1, OR52I2, OR52J3, OR52K1, OR52K2, OR52L1, OR52L2P, OR52M1, OR52N1, OR52N2, OR52N4, OR52N5, OR52P1, OR52R1, OR52W1, OR52Z1P, OR56A1, OR56A3, OR56A4, OR56A5, OR56B1, OR56B2, OR56B4, OR5A1, OR5A2, OR5AC1, OR5AC2, OR5AK2, OR5AK3P, OR5AL1, OR5AN1, OR5AP2, OR5AR1, OR5AS1
9. OR5AU1, OR5B12, OR5B17, OR5B2, OR5B21, OR5B3, OR5BS1, OR5C1, OR5D13, OR5D14, OR5D16, OR5D18, OR5F1, OR5H1, OR5H14, OR5H15, OR5H2, OR5H6, OR5H8, OR5I1, OR5J2, OR5K1, OR5K2, OR5K3, OR5K4, OR5L1, OR5L2, OR5M1, OR5M10, OR5M11, OR5M3, OR5M8, OR5M9, OR5P2, OR5P3, OR5T1, OR5T2, OR5T3, OR5V1, OR5W2, OR6A2, OR6B1, OR6B2, OR6B3, OR6C1, OR6C2, OR6C3, OR6C4, OR6C6, OR6C65
10. OR6C68, OR6C70, OR6C74, OR6C75, OR6C76, OR6F1, OR6J1, OR6K2, OR6K3, OR6K6, OR6M1, OR6N1, OR6N2, OR6P1, OR6Q1, OR6S1, OR6T1, OR6V1, OR6X1, OR6Y1, OR7A10, OR7A17, OR7A2P, OR7A5, OR7C1, OR7C2, OR7D2, OR7D4, OR7E24, OR7G1, OR7G2, OR7G3, OR8A1, OR8B12, OR8B2, OR8B3, OR8B4, OR8B8, OR8D1, OR8D2, OR8D4, OR8G1, OR8G2P, OR8G3, OR8G5, OR8H1, OR8H2, OR8H3, OR8I2, OR8J1
11. OR8J2, OR8J3, OR8K1, OR8K3, OR8K5, OR8S1, OR8U1, OR8U3, OR8U8, OR8U9, OR9A1P, OR9A2, OR9A4, OR9G1, OR9G4, OR9G9, OR9H1, OR9I1, OR9K2, OR9Q1, OR9Q2, PCARE, PDC, PDCL, PDE6A, PDE6B, PDE6C, PDE6D, PDE6G, PDE6H, PIEZO2, PPEF2, PPT1, PRCD, PRPH2, RAX2, RBP4, RCVRN, RD3, RDH12, RDH5, RDH8, RGR, RGS9, RGS9BP, RHO, RIMS1, RLBP1, ROM1, RORB
12. RP1, RP1L1, RPE65, RPGR, RPGRIP1, RRH, RS1, RSPO1, RSPO2, RSPO3, RSPO4, SLC24A1, SLC24A4, SLC24A5, SLC45A2, SLC8B1, SLITRK6, SPATA7, TACSTD2, TAS1R1, TAS1R2, TAS1R3, TAS2R1, TAS2R10, TAS2R13, TAS2R14, TAS2R16, TAS2R19, TAS2R2, TAS2R20, TAS2R3, TAS2R30, TAS2R31, TAS2R33, TAS2R36, TAS2R38, TAS2R39, TAS2R4, TAS2R40, TAS2R41, TAS2R42, TAS2R43, TAS2R45, TAS2R46, TAS2R5, TAS2R50, TAS2R60, TAS2R7, TAS2R8, TAS2R9
13. TGFBI, TIMP3, TRPA1, TRPM1, TRPM8, TUB, TULP1, UGT2A1, UNC119, USH2A, VSX1, VSX2, WDR36, ZNF513